Regulatory module: Module M8: biotin biosynthetic process
Species: Corynebacterium glutamicum ATCC 13032
Database: Abasy Atlas
Enriched processes: biotin biosynthetic process (GO:0009102, q = 1.0e-05)
Method: natural decomposition of the regulatory network into locally independent modules

Genes:
- bioA: adenosylmethionine-8-amino-7-oxononanoate aminotransferase
- bioB: biotin synthase
- bioD: dithiobiotin synthetase
- bioQ: TetR family regulatory protein
- cg0096: hypothetical protein
- cg0097
- cg2147
- cg2148: ABC transporter ATP-binding protein
- cg2149: cobalt subfamily permease
- cg2883: SAM-dependent methyltransferase
- cg2884
